A biochemical reaction

Equation:
Glycoprotein N-acetyl-D-glucosaminyl-phospho-D-mannose + H2O <=> N-Acetyl-D-glucosamine + Glycoprotein phospho-D-mannose

Compounds:
* H2O (C00001, H2O)
* N-Acetyl-D-glucosamine (C00140, C8H15NO6)
* Glycoprotein phospho-D-mannose (C04010, C6H12O9PR)
* Glycoprotein N-acetyl-D-glucosaminyl-phospho-D-mannose (C04755, C14H25NO14PR)

Substrate-product pairs:
* Glycoprotein phospho-D-mannose / Glycoprotein N-acetyl-D-glucosaminyl-phospho-D-mannose (RC00005)
* N-Acetyl-D-glucosamine / Glycoprotein N-acetyl-D-glucosaminyl-phospho-D-mannose (RC00078)

The reaction described above: glycoprotein-N-acetyl-D-glucosaminyl-phospho-D-mannose N-acetyl-D-glucosaminylphosphohydrolase
KEGG reaction R04373

Enzymes:
* N-acetylglucosamine-1-phosphodiester alpha-N-acetylglucosaminidase (EC 3.1.4.45)

Cross-references:
* RHEA: 24375
